One subsystem of Richards2016 - Genome-scale metabolic reconstruction of Methanococcus maripaludis (iMR539) (BioModels BIOMD0000001099), a genome-scale metabolic model of Methanococcus maripaludis: 10 reactions and 8 genes.

reaction | equation | compartment | EC | gene rule | PMID
ATP:shikimate 3-phosphotransferase | ATP + Shikimate <-> ADP + 3-phosphoshikimate | cytosol | 2.7.1.71 | MMP0320 | -
Phosphoenolpyruvate:3-phosphoshikimate | Phosphoenolpyruvate + 3-phosphoshikimate <-> H+ + Phosphate + 5-O--1-Carboxyvinyl-3-phosphoshikimate | cytosol | 2.5.1.19 | MMP1205 | -
5-O-(1-Carboxyvinyl)-3-phosphoshikimate phosphate-lyase | 5-O--1-Carboxyvinyl-3-phosphoshikimate -> H+ + Phosphate + Chorismate | cytosol | 4.2.3.5 | MMP1333 | -
Chorismate pyruvatemutase | Chorismate -> Prephenate | cytosol | 5.4.99.5 | - | -
Prephenate:NADP+ oxidoreductase(decarboxylating) | NADP + Prephenate -> CO2 + NADPH + p-hydroxyphenylpyruvate | cytosol | 1.3.1.13, 1.3.1.43 | MMP1514 | -
Prephenate:NAD+ oxidoreductase(decarboxylating) | NAD + Prephenate -> CO2 + NADH + p-hydroxyphenylpyruvate | cytosol | 1.3.1.12, 1.3.1.43, 1.3.1.52 | MMP1514 | -
Shikimate:NADP+ 5-oxidoreductase | NADP + Shikimate <-> H+ + NADPH + 3-Dehydroshikimate | cytosol | 1.1.1.25, 1.1.1.282 | MMP0936 | -
Phosphoenolpyruvate:D-erythrose-4-phosphate | H2O + Phosphoenolpyruvate + D-Erythrose4-phosphate -> H+ + DAHP + Phosphate | cytosol | 2.5.1.54, 4.1.2.15 | MMP1528 | -
2-Dehydro-3-deoxy-D-arabino-heptonate 7-phosphate phosphate-lyase | DAHP -> H+ + 5-Dehydroquinate + Phosphate | cytosol | 4.2.3.4, 4.6.1.3 | MMP0006 | -
3-Dehydroquinate hydro-lyase | 5-Dehydroquinate -> H2O + 3-Dehydroshikimate | cytosol | 4.2.1.10 | MMP1394 | -

Subsystem: Chorismate Synthesis